Reactions recorded in HMDB (Homo sapiens)

2-(1-{[(1-{3-[3-(7-chloroquinolin-2-yl)oxiran-2-yl]phenyl}-3-[2-(2-hydroxypropan-2-yl)phenyl]propyl)sulfanyl]methyl}cyclopropyl)acetic acid = {[1-(carboxymethyl)cyclopropyl]methyl}(1-{3-[3-(7-chloroquinolin-2-yl)oxiran-2-yl]phenyl}-3-[2-(2-hydroxypropan-2-yl)phenyl]propyl)methylsulfanium
2-(1-{[(1-{3-[(E)-2-(7-chloro-8-hydroxyquinolin-2-yl)ethenyl]phenyl}-3-[2-(2-hydroxypropan-2-yl)phenyl]propyl)sulfanyl]methyl}cyclopropyl)acetic acid = 6-({2-[(E)-2-{3-[1-({[1-(carboxymethyl)cyclopropyl]methyl}sulfanyl)-3-[2-(2-hydroxypropan-2-yl)phenyl]propyl]phenyl}ethenyl]-7-chloroquinolin-8-yl}oxy)-3,4,5-trihydroxyoxane-2-carboxylic acid
2-(1-{[(1-{3-[(E)-2-(7-chloro-8-hydroxyquinolin-2-yl)ethenyl]phenyl}-3-[2-(2-hydroxypropan-2-yl)phenyl]propyl)sulfanyl]methyl}cyclopropyl)acetic acid = 6-{[2-(1-{[(1-{3-[(E)-2-(7-chloro-8-hydroxyquinolin-2-yl)ethenyl]phenyl}-3-[2-(2-hydroxypropan-2-yl)phenyl]propyl)sulfanyl]methyl}cyclopropyl)acetyl]oxy}-3,4,5-trihydroxyoxane-2-carboxylic acid
2-(1-{[(1-{3-[(E)-2-(7-chloro-8-hydroxyquinolin-2-yl)ethenyl]phenyl}-3-[2-(2-hydroxypropan-2-yl)phenyl]propyl)sulfanyl]methyl}cyclopropyl)acetic acid = {[1-(carboxymethyl)cyclopropyl]methyl}(1-{3-[(E)-2-(7-chloro-8-hydroxyquinolin-2-yl)ethenyl]phenyl}-3-[2-(2-hydroxypropan-2-yl)phenyl]propyl)methylsulfanium
2-(1-{[(1-{3-[(E)-2-(7-chloro-5-hydroxyquinolin-2-yl)ethenyl]phenyl}-3-[2-(2-hydroxypropan-2-yl)phenyl]propyl)sulfanyl]methyl}cyclopropyl)acetic acid = 6-({2-[(E)-2-{3-[1-({[1-(carboxymethyl)cyclopropyl]methyl}sulfanyl)-3-[2-(2-hydroxypropan-2-yl)phenyl]propyl]phenyl}ethenyl]-7-chloroquinolin-5-yl}oxy)-3,4,5-trihydroxyoxane-2-carboxylic acid
2-(1-{[(1-{3-[(E)-2-(7-chloro-5-hydroxyquinolin-2-yl)ethenyl]phenyl}-3-[2-(2-hydroxypropan-2-yl)phenyl]propyl)sulfanyl]methyl}cyclopropyl)acetic acid = 6-{[2-(1-{[(1-{3-[(E)-2-(7-chloro-5-hydroxyquinolin-2-yl)ethenyl]phenyl}-3-[2-(2-hydroxypropan-2-yl)phenyl]propyl)sulfanyl]methyl}cyclopropyl)acetyl]oxy}-3,4,5-trihydroxyoxane-2-carboxylic acid
2-(1-{[(1-{3-[(E)-2-(7-chloro-5-hydroxyquinolin-2-yl)ethenyl]phenyl}-3-[2-(2-hydroxypropan-2-yl)phenyl]propyl)sulfanyl]methyl}cyclopropyl)acetic acid = {[1-(carboxymethyl)cyclopropyl]methyl}(1-{3-[(E)-2-(7-chloro-5-hydroxyquinolin-2-yl)ethenyl]phenyl}-3-[2-(2-hydroxypropan-2-yl)phenyl]propyl)methylsulfanium
2-(1-{[(1-{3-[(E)-2-(7-chloroquinolin-2-yl)ethenyl]phenyl}-3-[2-(1,2-dihydroxypropan-2-yl)phenyl]propyl)sulfanyl]methyl}cyclopropyl)acetic acid = 6-(2-{2-[3-({[1-(carboxymethyl)cyclopropyl]methyl}sulfanyl)-3-{3-[(E)-2-(7-chloroquinolin-2-yl)ethenyl]phenyl}propyl]phenyl}-2-hydroxypropoxy)-3,4,5-trihydroxyoxane-2-carboxylic acid
2-(1-{[(1-{3-[(E)-2-(7-chloroquinolin-2-yl)ethenyl]phenyl}-3-[2-(1,2-dihydroxypropan-2-yl)phenyl]propyl)sulfanyl]methyl}cyclopropyl)acetic acid = 6-[(2-{2-[3-({[1-(carboxymethyl)cyclopropyl]methyl}sulfanyl)-3-{3-[(E)-2-(7-chloroquinolin-2-yl)ethenyl]phenyl}propyl]phenyl}-1-hydroxypropan-2-yl)oxy]-3,4,5-trihydroxyoxane-2-carboxylic acid
2-(1-{[(1-{3-[(E)-2-(7-chloroquinolin-2-yl)ethenyl]phenyl}-3-[2-(1,2-dihydroxypropan-2-yl)phenyl]propyl)sulfanyl]methyl}cyclopropyl)acetic acid = 6-{[2-(1-{[(1-{3-[(E)-2-(7-chloroquinolin-2-yl)ethenyl]phenyl}-3-[2-(1,2-dihydroxypropan-2-yl)phenyl]propyl)sulfanyl]methyl}cyclopropyl)acetyl]oxy}-3,4,5-trihydroxyoxane-2-carboxylic acid
2-(1-{[(1-{3-[(E)-2-(7-chloroquinolin-2-yl)ethenyl]phenyl}-3-[2-(2-hydroxypropan-2-yl)phenyl]propyl)sulfanyl]methyl}cyclopropyl)-2-hydroxyacetic acid = 6-[carboxy(1-{[(1-{3-[(E)-2-(7-chloroquinolin-2-yl)ethenyl]phenyl}-3-[2-(2-hydroxypropan-2-yl)phenyl]propyl)sulfanyl]methyl}cyclopropyl)methoxy]-3,4,5-trihydroxyoxane-2-carboxylic acid
2-(1-{[(1-{3-[(E)-2-(7-chloroquinolin-2-yl)ethenyl]phenyl}-3-[2-(2-hydroxypropan-2-yl)phenyl]propyl)sulfanyl]methyl}cyclopropyl)-2-hydroxyacetic acid = 6-{[2-(2-{3-[({1-[carboxy(hydroxy)methyl]cyclopropyl}methyl)sulfanyl]-3-{3-[(E)-2-(7-chloroquinolin-2-yl)ethenyl]phenyl}propyl}phenyl)propan-2-yl]oxy}-3,4,5-trihydroxyoxane-2-carboxylic acid
2-(1-{[(1-{3-[(E)-2-(7-chloroquinolin-2-yl)ethenyl]phenyl}-3-[2-(2-hydroxypropan-2-yl)phenyl]propyl)sulfanyl]methyl}cyclopropyl)-2-hydroxyacetic acid = 6-{[2-(1-{[(1-{3-[(E)-2-(7-chloroquinolin-2-yl)ethenyl]phenyl}-3-[2-(2-hydroxypropan-2-yl)phenyl]propyl)sulfanyl]methyl}cyclopropyl)-2-hydroxyacetyl]oxy}-3,4,5-trihydroxyoxane-2-carboxylic acid
2-(1-{[(1-{3-[(E)-2-(7-chloroquinolin-2-yl)ethenyl]phenyl}-3-[2-(2-hydroxypropan-2-yl)phenyl]propyl)sulfanyl]methyl}cyclopropyl)-2-hydroxyacetic acid = 2-(1-{[(1-{3-[(E)-2-(7-chloroquinolin-2-yl)ethenyl]phenyl}-3-[2-(2-hydroxypropan-2-yl)phenyl]propyl)sulfanyl]methyl}cyclopropyl)-2-(sulfooxy)acetic acid
2-(1-{[(1-{3-[(E)-2-(7-chloroquinolin-2-yl)ethenyl]phenyl}-3-[2-(2-hydroxypropan-2-yl)phenyl]propyl)sulfanyl]methyl}cyclopropyl)-2-hydroxyacetic acid = ({1-[carboxy(hydroxy)methyl]cyclopropyl}methyl)(1-{3-[(E)-2-(7-chloroquinolin-2-yl)ethenyl]phenyl}-3-[2-(2-hydroxypropan-2-yl)phenyl]propyl)methylsulfanium
2-(1-{[(1-{3-[(E)-2-(7-chloroquinolin-2-yl)ethenyl]phenyl}-3-[2-(2-hydroxypropan-2-yl)phenyl]propyl)sulfanyl]methyl}-2-hydroxycyclopropyl)acetic acid = 6-[2-(carboxymethyl)-2-{[(1-{3-[(E)-2-(7-chloroquinolin-2-yl)ethenyl]phenyl}-3-[2-(2-hydroxypropan-2-yl)phenyl]propyl)sulfanyl]methyl}cyclopropoxy]-3,4,5-trihydroxyoxane-2-carboxylic acid
2-(1-{[(1-{3-[(E)-2-(7-chloroquinolin-2-yl)ethenyl]phenyl}-3-[2-(2-hydroxypropan-2-yl)phenyl]propyl)sulfanyl]methyl}-2-hydroxycyclopropyl)acetic acid = 6-[(2-{2-[3-({[1-(carboxymethyl)-2-hydroxycyclopropyl]methyl}sulfanyl)-3-{3-[(E)-2-(7-chloroquinolin-2-yl)ethenyl]phenyl}propyl]phenyl}propan-2-yl)oxy]-3,4,5-trihydroxyoxane-2-carboxylic acid
2-(1-{[(1-{3-[(E)-2-(7-chloroquinolin-2-yl)ethenyl]phenyl}-3-[2-(2-hydroxypropan-2-yl)phenyl]propyl)sulfanyl]methyl}-2-hydroxycyclopropyl)acetic acid = 6-{[2-(1-{[(1-{3-[(E)-2-(7-chloroquinolin-2-yl)ethenyl]phenyl}-3-[2-(2-hydroxypropan-2-yl)phenyl]propyl)sulfanyl]methyl}-2-hydroxycyclopropyl)acetyl]oxy}-3,4,5-trihydroxyoxane-2-carboxylic acid
2-(1-{[(1-{3-[(E)-2-(7-chloroquinolin-2-yl)ethenyl]phenyl}-3-[2-(2-hydroxypropan-2-yl)phenyl]propyl)sulfanyl]methyl}-2-hydroxycyclopropyl)acetic acid = 2-(1-{[(1-{3-[(E)-2-(7-chloroquinolin-2-yl)ethenyl]phenyl}-3-[2-(2-hydroxypropan-2-yl)phenyl]propyl)sulfanyl]methyl}-2-(sulfooxy)cyclopropyl)acetic acid
1-{[(1-{3-[(E)-2-(7-chloro-6-hydroxyquinolin-2-yl)ethenyl]phenyl}-3-[2-(2-hydroxypropan-2-yl)phenyl]propyl)sulfanyl]methyl}cyclopropane-1-carboxylic acid = 6-({2-[(E)-2-[3-(1-{[(1-carboxycyclopropyl)methyl]sulfanyl}-3-[2-(2-hydroxypropan-2-yl)phenyl]propyl)phenyl]ethenyl]-7-chloroquinolin-6-yl}oxy)-3,4,5-trihydroxyoxane-2-carboxylic acid
1-{[(1-{3-[(E)-2-(7-chloro-6-hydroxyquinolin-2-yl)ethenyl]phenyl}-3-[2-(2-hydroxypropan-2-yl)phenyl]propyl)sulfanyl]methyl}cyclopropane-1-carboxylic acid = 6-(1-{[(1-{3-[(E)-2-(7-chloro-6-hydroxyquinolin-2-yl)ethenyl]phenyl}-3-[2-(2-hydroxypropan-2-yl)phenyl]propyl)sulfanyl]methyl}cyclopropanecarbonyloxy)-3,4,5-trihydroxyoxane-2-carboxylic acid
1-{[(1-{3-[(E)-2-(7-chloro-6-hydroxyquinolin-2-yl)ethenyl]phenyl}-3-[2-(2-hydroxypropan-2-yl)phenyl]propyl)sulfanyl]methyl}cyclopropane-1-carboxylic acid = [(1-carboxycyclopropyl)methyl](1-{3-[(E)-2-(7-chloro-6-hydroxyquinolin-2-yl)ethenyl]phenyl}-3-[2-(2-hydroxypropan-2-yl)phenyl]propyl)methylsulfanium
1-{[(1-{3-[(E)-2-(7-chloro-8-hydroxyquinolin-2-yl)ethenyl]phenyl}-3-[2-(2-hydroxypropan-2-yl)phenyl]propyl)sulfanyl]methyl}cyclopropane-1-carboxylic acid = 6-({2-[(E)-2-[3-(1-{[(1-carboxycyclopropyl)methyl]sulfanyl}-3-[2-(2-hydroxypropan-2-yl)phenyl]propyl)phenyl]ethenyl]-7-chloroquinolin-8-yl}oxy)-3,4,5-trihydroxyoxane-2-carboxylic acid
1-{[(1-{3-[(E)-2-(7-chloro-8-hydroxyquinolin-2-yl)ethenyl]phenyl}-3-[2-(2-hydroxypropan-2-yl)phenyl]propyl)sulfanyl]methyl}cyclopropane-1-carboxylic acid = 6-(1-{[(1-{3-[(E)-2-(7-chloro-8-hydroxyquinolin-2-yl)ethenyl]phenyl}-3-[2-(2-hydroxypropan-2-yl)phenyl]propyl)sulfanyl]methyl}cyclopropanecarbonyloxy)-3,4,5-trihydroxyoxane-2-carboxylic acid
1-{[(1-{3-[(E)-2-(7-chloro-8-hydroxyquinolin-2-yl)ethenyl]phenyl}-3-[2-(2-hydroxypropan-2-yl)phenyl]propyl)sulfanyl]methyl}cyclopropane-1-carboxylic acid = [(1-carboxycyclopropyl)methyl](1-{3-[(E)-2-(7-chloro-8-hydroxyquinolin-2-yl)ethenyl]phenyl}-3-[2-(2-hydroxypropan-2-yl)phenyl]propyl)methylsulfanium
1-{[(1-{3-[(E)-2-(7-chloro-5-hydroxyquinolin-2-yl)ethenyl]phenyl}-3-[2-(2-hydroxypropan-2-yl)phenyl]propyl)sulfanyl]methyl}cyclopropane-1-carboxylic acid = 6-({2-[(E)-2-[3-(1-{[(1-carboxycyclopropyl)methyl]sulfanyl}-3-[2-(2-hydroxypropan-2-yl)phenyl]propyl)phenyl]ethenyl]-7-chloroquinolin-5-yl}oxy)-3,4,5-trihydroxyoxane-2-carboxylic acid
1-{[(1-{3-[(E)-2-(7-chloro-5-hydroxyquinolin-2-yl)ethenyl]phenyl}-3-[2-(2-hydroxypropan-2-yl)phenyl]propyl)sulfanyl]methyl}cyclopropane-1-carboxylic acid = 6-(1-{[(1-{3-[(E)-2-(7-chloro-5-hydroxyquinolin-2-yl)ethenyl]phenyl}-3-[2-(2-hydroxypropan-2-yl)phenyl]propyl)sulfanyl]methyl}cyclopropanecarbonyloxy)-3,4,5-trihydroxyoxane-2-carboxylic acid
1-{[(1-{3-[(E)-2-(7-chloro-5-hydroxyquinolin-2-yl)ethenyl]phenyl}-3-[2-(2-hydroxypropan-2-yl)phenyl]propyl)sulfanyl]methyl}cyclopropane-1-carboxylic acid = [(1-carboxycyclopropyl)methyl](1-{3-[(E)-2-(7-chloro-5-hydroxyquinolin-2-yl)ethenyl]phenyl}-3-[2-(2-hydroxypropan-2-yl)phenyl]propyl)methylsulfanium
1-chloro-4-{4-[2-(dimethylamino)ethoxy]phenyl}-3,4-diphenylbut-3-en-2-ol = 2-amino-4-({1-[(carboxymethyl)-C-hydroxycarbonimidoyl]-2-[(4-{4-[2-(dimethylamino)ethoxy]phenyl}-2-hydroxy-3,4-diphenylbut-3-en-1-yl)sulfanyl]ethyl}-C-hydroxycarbonimidoyl)butanoic acid
2-(4-chloro-1-{4-[2-(dimethylamino)ethoxy]phenyl}-2-phenylbut-1-en-1-yl)phenol = 2-amino-4-({1-[(carboxymethyl)-C-hydroxycarbonimidoyl]-2-[(4-{4-[2-(dimethylamino)ethoxy]phenyl}-4-(2-hydroxyphenyl)-3-phenylbut-3-en-1-yl)sulfanyl]ethyl}-C-hydroxycarbonimidoyl)butanoic acid
2-(4-chloro-1-{4-[2-(dimethylamino)ethoxy]phenyl}-1-phenylbut-1-en-2-yl)phenol = 2-amino-4-({1-[(carboxymethyl)-C-hydroxycarbonimidoyl]-2-[(4-{4-[2-(dimethylamino)ethoxy]phenyl}-3-(2-hydroxyphenyl)-4-phenylbut-3-en-1-yl)sulfanyl]ethyl}-C-hydroxycarbonimidoyl)butanoic acid
{2-[4-(4-chloro-1,2-diphenylbut-1-en-1-yl)phenoxy]ethyl}(methyl)amine = 2-amino-4-({1-[(carboxymethyl)-C-hydroxycarbonimidoyl]-2-[(4-{4-[2-(methylamino)ethoxy]phenyl}-3,4-diphenylbut-3-en-1-yl)sulfanyl]ethyl}-C-hydroxycarbonimidoyl)butanoic acid
2-(4-chloro-1,2-diphenylbut-1-en-1-yl)-5-[2-(dimethylamino)ethoxy]phenol = 2-amino-4-({1-[(carboxymethyl)-C-hydroxycarbonimidoyl]-2-[(4-{4-[2-(dimethylamino)ethoxy]-2-hydroxyphenyl}-3,4-diphenylbut-3-en-1-yl)sulfanyl]ethyl}-C-hydroxycarbonimidoyl)butanoic acid
2-[4-(4-chloro-1,2-diphenylbut-1-en-1-yl)phenoxy]-N,N-dimethylethanamine oxide = 2-{4-[4-({2-[(4-amino-4-carboxy-1-hydroxybutylidene)amino]-2-[(carboxymethyl)-C-hydroxycarbonimidoyl]ethyl}sulfanyl)-1,2-diphenylbut-1-en-1-yl]phenoxy}-N,N-dimethylethanamine oxide
4-(4-chloro-1-{4-[2-(dimethylamino)ethoxy]phenyl}-2-phenylbut-1-en-1-yl)phenol = 2-amino-4-({1-[(carboxymethyl)-C-hydroxycarbonimidoyl]-2-[(4-{4-[2-(dimethylamino)ethoxy]phenyl}-4-(4-hydroxyphenyl)-3-phenylbut-3-en-1-yl)sulfanyl]ethyl}-C-hydroxycarbonimidoyl)butanoic acid
4-(4-chloro-1-{4-[2-(dimethylamino)ethoxy]phenyl}-1-phenylbut-1-en-2-yl)phenol = 2-amino-4-({1-[(carboxymethyl)-C-hydroxycarbonimidoyl]-2-[(4-{4-[2-(dimethylamino)ethoxy]phenyl}-3-(4-hydroxyphenyl)-4-phenylbut-3-en-1-yl)sulfanyl]ethyl}-C-hydroxycarbonimidoyl)butanoic acid
3-(4-chloro-1-{4-[2-(dimethylamino)ethoxy]phenyl}-2-phenylbut-1-en-1-yl)phenol = 2-amino-4-({1-[(carboxymethyl)-C-hydroxycarbonimidoyl]-2-[(4-{4-[2-(dimethylamino)ethoxy]phenyl}-4-(3-hydroxyphenyl)-3-phenylbut-3-en-1-yl)sulfanyl]ethyl}-C-hydroxycarbonimidoyl)butanoic acid
3-(4-chloro-1-{4-[2-(dimethylamino)ethoxy]phenyl}-1-phenylbut-1-en-2-yl)phenol = 2-amino-4-({1-[(carboxymethyl)-C-hydroxycarbonimidoyl]-2-[(4-{4-[2-(dimethylamino)ethoxy]phenyl}-3-(3-hydroxyphenyl)-4-phenylbut-3-en-1-yl)sulfanyl]ethyl}-C-hydroxycarbonimidoyl)butanoic acid
(2-{4-[3-(2-chloroethyl)-2,3-diphenyloxiran-2-yl]phenoxy}ethyl)dimethylamine = 2-amino-4-({1-[(carboxymethyl)-C-hydroxycarbonimidoyl]-2-[(4-chloro-1-{4-[2-(dimethylamino)ethoxy]phenyl}-2-hydroxy-1,2-diphenylbutyl)sulfanyl]ethyl}-C-hydroxycarbonimidoyl)butanoic acid
(2-{4-[3-(2-chloroethyl)-2,3-diphenyloxiran-2-yl]phenoxy}ethyl)dimethylamine = 2-amino-4-({1-[(carboxymethyl)-C-hydroxycarbonimidoyl]-2-[(4-chloro-1-{4-[2-(dimethylamino)ethoxy]phenyl}-1-hydroxy-1,2-diphenylbutan-2-yl)sulfanyl]ethyl}-C-hydroxycarbonimidoyl)butanoic acid
(2-{4-[3-(2-chloroethyl)-2,3-diphenyloxiran-2-yl]phenoxy}ethyl)dimethylamine = 2-amino-4-({1-[(carboxymethyl)-C-hydroxycarbonimidoyl]-2-{[2-(3-{4-[2-(dimethylamino)ethoxy]phenyl}-2,3-diphenyloxiran-2-yl)ethyl]sulfanyl}ethyl}-C-hydroxycarbonimidoyl)butanoic acid
2-[4-(4-chloro-1,2-diphenylbut-1-en-1-yl)phenoxy]-1-(dimethylamino)ethan-1-ol = 2-amino-4-({1-[(carboxymethyl)-C-hydroxycarbonimidoyl]-2-[(4-{4-[2-(dimethylamino)-2-hydroxyethoxy]phenyl}-3,4-diphenylbut-3-en-1-yl)sulfanyl]ethyl}-C-hydroxycarbonimidoyl)butanoic acid
11-[(2R,3S)-3-[2-amino-3-methyl-4-(2-methyl-1,3-thiazol-4-yl)but-3-en-1-yl]-2-methyloxiran-2-yl]-3,7-dihydroxy-4,4,6,8-tetramethyl-5-oxoundecanoic acid = 6-({1-[(2R)-3-[2-amino-3-methyl-4-(2-methyl-1,3-thiazol-4-yl)but-3-en-1-yl]-2-methyloxiran-2-yl]-10-carboxy-9-hydroxy-4,6,8,8-tetramethyl-7-oxodecan-5-yl}oxy)-3,4,5-trihydroxyoxane-2-carboxylic acid
11-[(2R,3S)-3-[2-amino-3-methyl-4-(2-methyl-1,3-thiazol-4-yl)but-3-en-1-yl]-2-methyloxiran-2-yl]-3,7-dihydroxy-4,4,6,8-tetramethyl-5-oxoundecanoic acid = 6-({10-[(2R)-3-[2-amino-3-methyl-4-(2-methyl-1,3-thiazol-4-yl)but-3-en-1-yl]-2-methyloxiran-2-yl]-1-carboxy-6-hydroxy-3,3,5,7-tetramethyl-4-oxodecan-2-yl}oxy)-3,4,5-trihydroxyoxane-2-carboxylic acid
11-[(2R,3S)-3-[2-amino-3-methyl-4-(2-methyl-1,3-thiazol-4-yl)but-3-en-1-yl]-2-methyloxiran-2-yl]-3,7-dihydroxy-4,4,6,8-tetramethyl-5-oxoundecanoic acid = 6-({11-[(2R)-3-[2-amino-3-methyl-4-(2-methyl-1,3-thiazol-4-yl)but-3-en-1-yl]-2-methyloxiran-2-yl]-3,7-dihydroxy-4,4,6,8-tetramethyl-5-oxoundecanoyl}oxy)-3,4,5-trihydroxyoxane-2-carboxylic acid
11-[(2R,3S)-3-[2-amino-3-methyl-4-(2-methyl-1,3-thiazol-4-yl)but-3-en-1-yl]-2-methyloxiran-2-yl]-3,7-dihydroxy-4,4,6,8-tetramethyl-5-oxoundecanoic acid = (12R)-15-amino-13-({2-[(4-amino-4-carboxy-1-hydroxybutylidene)amino]-2-[(carboxymethyl)-C-hydroxycarbonimidoyl]ethyl}sulfanyl)-3,7,12-trihydroxy-4,4,6,8,12,16-hexamethyl-17-(2-methyl-1,3-thiazol-4-yl)-5-oxoheptadec-16-enoic acid
11-[(2R,3S)-3-[2-amino-3-methyl-4-(2-methyl-1,3-thiazol-4-yl)but-3-en-1-yl]-2-methyloxiran-2-yl]-3,7-dihydroxy-4,4,6,8-tetramethyl-5-oxoundecanoic acid = 15-amino-12-({2-[(4-amino-4-carboxy-1-hydroxybutylidene)amino]-2-[(carboxymethyl)-C-hydroxycarbonimidoyl]ethyl}sulfanyl)-3,7,13-trihydroxy-4,4,6,8,12,16-hexamethyl-17-(2-methyl-1,3-thiazol-4-yl)-5-oxoheptadec-16-enoic acid
11-[(2R,3S)-3-[2-amino-3-methyl-4-(2-methyl-1,3-thiazol-4-yl)but-3-en-1-yl]-2-methyloxiran-2-yl]-3,7-dihydroxy-4,4,6,8-tetramethyl-5-oxoundecanoic acid = 11-[(2R)-3-[2-amino-3-methyl-4-(2-methyl-1,3-thiazol-4-yl)but-3-en-1-yl]-2-methyloxiran-2-yl]-3-hydroxy-4,4,6,8-tetramethyl-5-oxo-7-(sulfooxy)undecanoic acid
11-[(2R,3S)-3-[2-amino-3-methyl-4-(2-methyl-1,3-thiazol-4-yl)but-3-en-1-yl]-2-methyloxiran-2-yl]-3,7-dihydroxy-4,4,6,8-tetramethyl-5-oxoundecanoic acid = 11-[(2R)-3-[2-amino-3-methyl-4-(2-methyl-1,3-thiazol-4-yl)but-3-en-1-yl]-2-methyloxiran-2-yl]-7-hydroxy-4,4,6,8-tetramethyl-5-oxo-3-(sulfooxy)undecanoic acid
(1S,16R)-5,7,11-trihydroxy-3-[3-hydroxy-1-(2-methyl-1,3-thiazol-4-yl)prop-1-en-2-yl]-8,8,10,12,16-pentamethyl-17-oxa-4-azabicyclo[14.1.0]heptadec-4-en-9-one = 3,4,5-trihydroxy-6-{[3-(2-methyl-1,3-thiazol-4-yl)-2-[(16R)-5,7,11-trihydroxy-8,8,10,12,16-pentamethyl-9-oxo-17-oxa-4-azabicyclo[14.1.0]heptadec-4-en-3-yl]prop-2-en-1-yl]oxy}oxane-2-carboxylic acid
(1S,16R)-5,7,11-trihydroxy-3-[3-hydroxy-1-(2-methyl-1,3-thiazol-4-yl)prop-1-en-2-yl]-8,8,10,12,16-pentamethyl-17-oxa-4-azabicyclo[14.1.0]heptadec-4-en-9-one = 6-{[(16S)-5,7-dihydroxy-3-[3-hydroxy-1-(2-methyl-1,3-thiazol-4-yl)prop-1-en-2-yl]-8,8,10,12,16-pentamethyl-9-oxo-17-oxa-4-azabicyclo[14.1.0]heptadec-4-en-11-yl]oxy}-3,4,5-trihydroxyoxane-2-carboxylic acid
(1S,16R)-5,7,11-trihydroxy-3-[3-hydroxy-1-(2-methyl-1,3-thiazol-4-yl)prop-1-en-2-yl]-8,8,10,12,16-pentamethyl-17-oxa-4-azabicyclo[14.1.0]heptadec-4-en-9-one = 6-{[(16R)-5,11-dihydroxy-3-[3-hydroxy-1-(2-methyl-1,3-thiazol-4-yl)prop-1-en-2-yl]-8,8,10,12,16-pentamethyl-9-oxo-17-oxa-4-azabicyclo[14.1.0]heptadec-4-en-7-yl]oxy}-3,4,5-trihydroxyoxane-2-carboxylic acid
(1S,16R)-5,7,11-trihydroxy-3-[3-hydroxy-1-(2-methyl-1,3-thiazol-4-yl)prop-1-en-2-yl]-8,8,10,12,16-pentamethyl-17-oxa-4-azabicyclo[14.1.0]heptadec-4-en-9-one = {[3-(2-methyl-1,3-thiazol-4-yl)-2-[(16R)-5,7,11-trihydroxy-8,8,10,12,16-pentamethyl-9-oxo-17-oxa-4-azabicyclo[14.1.0]heptadec-4-en-3-yl]prop-2-en-1-yl]oxy}sulfonic acid
(1S,16R)-5,7,11-trihydroxy-3-[3-hydroxy-1-(2-methyl-1,3-thiazol-4-yl)prop-1-en-2-yl]-8,8,10,12,16-pentamethyl-17-oxa-4-azabicyclo[14.1.0]heptadec-4-en-9-one = [(16R)-5,7-dihydroxy-3-[3-hydroxy-1-(2-methyl-1,3-thiazol-4-yl)prop-1-en-2-yl]-8,8,10,12,16-pentamethyl-9-oxo-17-oxa-4-azabicyclo[14.1.0]heptadec-4-en-11-yl]oxidanesulfonic acid
(1S,16R)-5,7,11-trihydroxy-3-[3-hydroxy-1-(2-methyl-1,3-thiazol-4-yl)prop-1-en-2-yl]-8,8,10,12,16-pentamethyl-17-oxa-4-azabicyclo[14.1.0]heptadec-4-en-9-one = [(16R)-5,11-dihydroxy-3-[3-hydroxy-1-(2-methyl-1,3-thiazol-4-yl)prop-1-en-2-yl]-8,8,10,12,16-pentamethyl-9-oxo-17-oxa-4-azabicyclo[14.1.0]heptadec-4-en-7-yl]oxidanesulfonic acid
(1S,16R)-5,7,10,11-tetrahydroxy-8,8,10,12,16-pentamethyl-3-[1-(2-methyl-1,3-thiazol-4-yl)prop-1-en-2-yl]-17-oxa-4-azabicyclo[14.1.0]heptadec-4-en-9-one = 3,4,5-trihydroxy-6-{[(16R)-5,7,11-trihydroxy-8,8,10,12,16-pentamethyl-3-[1-(2-methyl-1,3-thiazol-4-yl)prop-1-en-2-yl]-9-oxo-17-oxa-4-azabicyclo[14.1.0]heptadec-4-en-10-yl]oxy}oxane-2-carboxylic acid
(1S,16R)-5,7,10,11-tetrahydroxy-8,8,10,12,16-pentamethyl-3-[1-(2-methyl-1,3-thiazol-4-yl)prop-1-en-2-yl]-17-oxa-4-azabicyclo[14.1.0]heptadec-4-en-9-one = 3,4,5-trihydroxy-6-{[(16S)-5,7,10-trihydroxy-8,8,10,12,16-pentamethyl-3-[1-(2-methyl-1,3-thiazol-4-yl)prop-1-en-2-yl]-9-oxo-17-oxa-4-azabicyclo[14.1.0]heptadec-4-en-11-yl]oxy}oxane-2-carboxylic acid
(1S,16R)-5,7,10,11-tetrahydroxy-8,8,10,12,16-pentamethyl-3-[1-(2-methyl-1,3-thiazol-4-yl)prop-1-en-2-yl]-17-oxa-4-azabicyclo[14.1.0]heptadec-4-en-9-one = 3,4,5-trihydroxy-6-{[(16R)-5,10,11-trihydroxy-8,8,10,12,16-pentamethyl-3-[1-(2-methyl-1,3-thiazol-4-yl)prop-1-en-2-yl]-9-oxo-17-oxa-4-azabicyclo[14.1.0]heptadec-4-en-7-yl]oxy}oxane-2-carboxylic acid
(1S,16R)-5,7,10,11-tetrahydroxy-8,8,10,12,16-pentamethyl-3-[1-(2-methyl-1,3-thiazol-4-yl)prop-1-en-2-yl]-17-oxa-4-azabicyclo[14.1.0]heptadec-4-en-9-one = 2-amino-4-({1-[(carboxymethyl)-C-hydroxycarbonimidoyl]-2-{[(5R)-5,10,11,14,16-pentahydroxy-5,9,11,13,13-pentamethyl-2-[1-(2-methyl-1,3-thiazol-4-yl)prop-1-en-2-yl]-12-oxo-1-azacyclohexadec-1(16)-en-4-yl]sulfanyl}ethyl}-C-hydroxycarbonimidoyl)butanoic acid
(1S,16R)-5,7,10,11-tetrahydroxy-8,8,10,12,16-pentamethyl-3-[1-(2-methyl-1,3-thiazol-4-yl)prop-1-en-2-yl]-17-oxa-4-azabicyclo[14.1.0]heptadec-4-en-9-one = [(16R)-5,7,10-trihydroxy-8,8,10,12,16-pentamethyl-3-[1-(2-methyl-1,3-thiazol-4-yl)prop-1-en-2-yl]-9-oxo-17-oxa-4-azabicyclo[14.1.0]heptadec-4-en-11-yl]oxidanesulfonic acid